Organism: Homo sapiens
Source: miRTarBase
Content: experimentally tested microRNA to target interactions; genes are those of the organism named

Repressed targets with strong evidence (2):
- SMAD4 (SMAD family member 4): Luciferase reporter assay, Western blotting, qRT-PCR (site ACCATGCCGATTGCAGACCACAACCTTT ); PMID 38686046
- DICER1 (dicer 1, ribonuclease III): Luciferase reporter assay, qRT-PCR, Western blot, Other (site AGGCUGUUGCUCUAACAAAAUAAACCUUA, CGAUUUGGAACCUUA); PMID 20716523

microRNA: ebv-miR-BART6-5p
